Reaction: 2-Hydroxyphenylacetate + Oxygen + NADH + H+ <=> Homogentisate + NAD+ + H2O
KEGG reaction R05450

[Equation]
2-Hydroxyphenylacetate + Oxygen + NADH + H+ <=> Homogentisate + NAD+ + H2O

[Compounds]
- H2O (C00001, H2O)
- NAD+ (C00003, C21H28N7O14P2)
- NADH (C00004, C21H29N7O14P2)
- Oxygen (C00007, O2)
- H+ (C00080, H)
- Homogentisate (C00544, C8H8O4)
- 2-Hydroxyphenylacetate (C05852, C8H8O3)

[Substrate-product pairs]
- NAD+ / NADH (RC00001)
- Homogentisate / 2-Hydroxyphenylacetate (RC00490)

[Pathways]
- Styrene degradation (map00643)
- Metabolic pathways (map01100)
- Microbial metabolism in diverse environments (map01120)

[Enzymes]
- (EC 1.14.13.-)

[Comment]
- 2-hydroxy-phenylacetate hydroxylase
